Receptor: Slc2a8
Organism: Mus musculus
Protein name: Solute carrier family 2, facilitated glucose transporter member 8

Ligands in cell-cell communication lists:
- D-Fructose: listed by MEBOCOST; metabolite transporter
- D-Galactose: listed by MEBOCOST; metabolite transporter
- D-Glucose: listed by MEBOCOST; metabolite transporter